Caption: S. cerevisiae signal transduction pathways regulated by LCBs. LCBs transiently increase during a heat stress and are hypothesized to activate Pkh1 and Pkh2. As discussed in the text, Pkh2 is probably more dependent upon LCBs than is Pkh1 although this has not been defined for each cellular response. Kinase assays with purified proteins suggest that LCBs can directly trigger a small increase in Ypk1, Ypk2 and Sch9 activity (indicated by a dotted line). Pkh1/2 phosphorylate Ypk1, Ypk2, Sch9 and Pkc1 in their activation loop (PDK1 site) but the proteins are not enzymatically active. To become active they also need to be phosphorylated in a hydrophobic region (PDK2 site) and in a turn motif in their C-terminus. Phosphorylation of these sites in Ypk2 is mediated by TORC2 and for Sch9 phosphorylation is mediated by TORC1. Ypk1/2 and Pkc1 are shown working in parallel pathways to control cell wall integrity, but data also support an alternative pathway in which Ypk1/2 work upstream of Pkc1., Adapted from ref.
Paper: Roles for Sphingolipids in Saccharomyces cerevisiae. Robert C. Dickson. Adv Exp Med Biol. ;688:217-231. PMC5612324, F2
Pathway figure: Roles for Sphingolipids in Saccharomyces cerevisiae
